# TRAK2
Type: protein
Organism: Homo sapiens
Identifier: O60296
Protein name: Trafficking kinesin-binding protein 2

Curated causal relations that act on it:
- KIF5C (Kinesin heavy chain isoform 5C) up-regulates the activity of TRAK2 by binding.
  Evidence (PMID 24161670; Homo sapiens, HEK-293 cell): Trafficking kinesin proteins (TRAKs) are kinesin adaptors. They bind the cargo binding domain of kinesin-1 motor proteins forming a link between the motor and their cargoes. This supports the idea that the KIF5A–TRAK2 interaction is multivalent and could act to ensure stable motor-cargo interaction during intracellular trafficking; dimerization of both motor and adaptor molecules further enhances this stability (Fig. 6). A similar multivalent profile was found for the TRAK2 binding site within the kinesin-1 isoform, KIF5C.